DUMP biosynthesis in Desulfurococcus amylolyticus (strain DSM 18924 / JCM 16383 / VKM B-2413 / 1221n) (Desulfurococcus kamchatkensis)

Class: Pyrimidine metabolism

Sub-pathway: dUMP from dCTP (dUTP route)
Step 1 of 2: dCTP deaminase, gene dcd (DKAM_1136), UniProt B8D5T1, EC 3.5.4.13
  dCTP + H2O + H(+) = dUTP + NH4(+) [RHEA:22680]
  Function: Catalyzes the deamination of dCTP to dUTP.
  Evidence for the pathway: by sequence model
